Caption: Left panel: physiological condition. Right panel: chronic consumption of THC during adolescence induces an overactivation of prefrontal CB1 receptors that are mainly located on GABAergic terminals. As previously established in adult mice that received an acute THC treatment (Puighermanal et al, ), this might lead to a decrease in GABA release and, subsequently, to an increase in the glutamatergic tone. Likewise, adolescent THC consumption might also increase serotoninergic tone leading to a sustained activation of 5‐HT6 receptor located on pyramidal neurons which is prerequisite for the long‐lasting stimulation mTOR signaling pathway. This in turn leads to an alteration in intrinsic neuronal properties and cognitive deficits in adulthood. The non‐physiological activation of mTOR and resulting imbalance in the excitatory/inhibitory equilibrium during adolescence might also interfere with maturational events occurring in the adolescent PFC leading to a persistent rearrangement of cortical networks affecting the serotonergic system itself and, ultimately, to a persistent mTOR activation. For the clarity of the figure, CB1 receptors were only represented on GABAergic terminals. The presence of GABA‐A receptors onto glutamatergic and serotoninergic terminals were previously suggested in Alle and Geiger (); Ruiz et al (); Yamamoto et al (); and Cerrito et al (), respectively.
Paper: Early 5‐HT 6 receptor blockade prevents symptom onset in a model of adolescent cannabis abuse. Coralie Berthoux, et al. EMBO Mol Med. 2020 May 8;12(5):e10605. PMC7207164, F7
Pathway figure: Early 5‐HT 6 receptor blockade prevents symptom onset in a model of adolescent cannabis abuse
